Mechanism by which l-lactate drives lysosomal dysfunction and GSDME-dependent pyroptosis via ATP6V1B2 lactylation
Lactate-driven ATP6V1B2 lactylation triggers asthmatic inflammation by linking lysosomal dysfunction to mitochondrial ROS-dependent pyroptosis. Qiaoyun Bai, et al. Redox Biol. 2026 Mar;90(NA). PMC12891965, F12

Schematic model of the mechanism by which l-lactate drives lysosomal dysfunction and GSDME-dependent pyroptosis via ATP6V1B2 lactylation. HDM induces intracellular l-lactate accumulation, triggering lactylation at ATP6V1B2 K108/K109 sites, leading to disruption of V-ATPase assembly and lysosomal membrane permeabilization (LMP). LMP initiates two downstream pathways: (1) lysosomal Cathepsin B leakage activates the tBid-Bax axis, resulting in mitochondrial damage; (2) initiation of a non-canonical Caspase-8/3 cascade reaction, specifically cleaving GSDME to execute pyroptosis, thereby exacerbating airway inflammation
